Pathway figure: Corrigendum: Convergent evolution in biosynthesis of cyanogenic defence compounds in plants and insects
Paper: Corrigendum: Convergent evolution in biosynthesis of cyanogenic defence compounds in plants and insects. Niels Bjerg Jensen, et al. Nat Commun. 2012;3:820. PMC5785734, F2

Caption: . Biosynthetic pathway of cyanogenic glucoside synthesis in plants and Zygaena.
